TRAV13-1
Organism: Homo sapiens
Identifier: A0A0B4J241
Protein name: T cell receptor alpha variable 13-1

Regulation collected from pathway and interaction resources:
1. FOXP3 (Forkhead box protein P3) regulates transcription of TRAV13-1 [HTRIdb; PMID 20554955]

Intercellular roles and location: plasma membrane, receptor